MNXR178958: TRANS-RXNAVI-26732.ce

Reaction: H(+) (MNXM1) [side 1] + ADP (MNXM40333) [side 1] + a carbohydrate (MNXM45545) [side 1] + phosphate (MNXM9) [side 1] = ATP (MNXM3) [side 1] + a carbohydrate (MNXM45545) [side 2] + H2O (WATER) [side 1]
Mass and charge balanced. Transport between compartments.
Compounds:
- H(+) (MNXM1; mnx:PROTON), H, charge 1, SMILES [H+]
- ADP (MNXM40333; chebi:456216), C10H12N5O10P2, charge -3, SMILES NC1=NC=NC2=C1N=CN2[C@@H]1O[C@H](COP(=O)([O-])OP(=O)([O-])[O-])[C@@H](O)[C@H]1O
- a carbohydrate (MNXM45545; chebi:16646)
- phosphate (MNXM9; chebi:43474), HO4P, charge -2, SMILES [H]OP(=O)([O-])[O-]
- ATP (MNXM3; chebi:30616), C10H12N5O13P3, charge -4, SMILES NC1=NC=NC2=C1N=CN2[C@@H]1O[C@H](COP(=O)([O-])OP(=O)([O-])OP(=O)([O-])[O-])[C@@H](O)[C@H]1O
- H2O (WATER; mnx:WATER), H2O, charge 0, SMILES [H]O[H]

The same reaction in each source database:
- ModelSEED rxn29738 (TRANS-RXNAVI-26732.ce): H2O [inside] + ATP [inside] + Carbohydrates [outside] = ADP [inside] + Phosphate [inside] + H+ [inside] + Carbohydrates [inside]
